# 3''-Deamino-3''-oxonicotianamine
KEGG compound C15486

## Properties
* Formula: C12H18N2O7
* Exact mass: 302.1114
* Mol weight: 302.28

## Reactions
* 2'-Deoxymugineic acid + NAD+ <=> 3''-Deamino-3''-oxonicotianamine + NADH + H+ (R07141, EC 1.1.1.285)
* 2'-Deoxymugineic acid + NADP+ <=> 3''-Deamino-3''-oxonicotianamine + NADPH + H+ (R07142, EC 1.1.1.285)
* Nicotianamine + 2-Oxoglutarate <=> 3''-Deamino-3''-oxonicotianamine + L-Glutamate (R07277, EC 2.6.1.80)

## Pathways
* Biosynthesis of various plant secondary metabolites (map00999)
* Metabolic pathways (map01100)
* Biosynthesis of secondary metabolites (map01110)

## Modules
* Mugineic acid biosynthesis, methionine => 3-epihydroxymugineic acid (M00953)

## Cross-references
* PubChem: 17396480
* ChEBI: 38160
* J-GLOBAL: J793.371A
